Tyrosine-protein kinase wzc (wzc, b2060, UniProt P76387)

Organism: Escherichia coli K-12 MG1655
EC: 2.7.10.-
Location: Cell inner membrane; Multi-pass membrane protein
General function: Cell wall/membrane/envelope biogenesis
Specific function: Required for the extracellular polysaccharide colanic acid synthesis. The autophosphorylated form is inactive. Probably involved in the export of colanic acid from the cell to medium. Phosphorylates udg

Reactions
Adenosine triphosphate + a [protein]-L-tyrosine => ADP + a [protein]-L-tyrosine phosphate

Metabolites
Adenosine triphosphate; ADP

Gene Ontology
Component: cell part; membrane
Function: enzyme regulator activity
Process: capsule polysaccharide biosynthetic process; carbohydrate metabolic process; cellular polysaccharide biosynthetic process; extracellular polysaccharide biosynthetic process; lipid biosynthetic process; lipid metabolic process; lipopolysaccharide biosynthetic process; metabolic process; polysaccharide biosynthetic process; polysaccharide metabolic process; primary metabolic process

References
PMID 9278503, PMID 15919996, PMID 11751920, PMID 12851388, PMID 16738553, PMID 9097040, PMID 8759852, PMID 10348860, PMID 11090276